Candidate Homo sapiens genes, from OCR of the figure and alias matching: PPP2R2C, SMAD3, TEAD3, TAB2, YAP1, LGR5, MAPK10, DKK1, BMP7, DAAM1, ID1, AJUBA, BMP2, MT-ND2, APC2, CDK1, FOXM1, ROR2, NKD2, PLCB3, PPP3CA, HIPK2, CPLX1, BUB1B, CDC20, BAMBI, GREM2, BMP4, CAMKK2, RAC3, ADCY1, STXBP1, UNC13A, STX1A, MAP2K4, CREBBP, PLCB4, EP300, MTOR, SHC3, GRIA1, JUN, CAMK2B, TSC1
Candidate Mus musculus genes, from OCR of the figure and alias matching: Ppp2r2c, Smad3, Tead3, Tab2, Yap1, Lgr5, Mapk10, Dkk1, Bmp7, Daam1, Fzd7, Id1, Ajuba, Bmp2, mt-Nd2, Apc2, Cdk1, Foxm1, Ror2, Nkd2, Plcb3, Ppp3ca, Hipk2, Cplx1, Bub1b, Cdc20, Bambi, Grem2, Bmp4, Camkk2, Rac3, Adcy1, Stxbp1, Unc13a, Stx1a, Map2k4, Crebbp, Plcb4, Ep300, Mtor, Shc3, Gria1, Jun, Camk2b, Adcy9, Tsc1

Caption: Interaction networks of DEGs in unique signaling pathways that are significantly affected at each time point (p-value ≤ 0.05). Up-regulated genes are shown in red, and down-regulated genes are shown in blue
Paper: Temporal transcriptomic changes during neurodevelopment in a mouse model of Smith-Lemli-Opitz syndrome. Amy Li, et al. bioRxiv. 2025 Aug 12;257(NA). PMC10690207, F11
Pathway figure: Interaction networks of DEGs in unique signaling pathways that are significantly affected at each time point (p-value ≤ 0
